Tryptophan metabolism in Shigella flexneri 2a str. 2457T
Subsystem of iS_1188, a genome-scale metabolic model of Shigella flexneri 2a str. 2457T. It holds 1 reaction and 1 gene.

- 2-Oxoglutarate + L-Tryptophan <=> L-Glutamate + Indolepyruvate C11H8NO3 in the cytosol. Tryptophan transaminase (EC 2.6.1.27), encoded by tyrB.